Organism: Homo sapiens

Receptors in cell-cell communication lists:
- TLR4 (Toll-like receptor 4): listed by CellTalkDB, Cellinker (via LIANA), ConnectomeDB2025, ICELLNET v2, LIANA consensus, LRdb, NicheNet v2, OmniPath ligrecextra, Ramilowski 2015, connectomeDB2020, iTALK; Innate immune: TLR; secreted ligand; literature supported; PMID 20802527
- TLR5 (Toll-like receptor 5): listed by CellTalkDB, Cellinker (via LIANA), ConnectomeDB2025, ICELLNET v2, LIANA consensus, LRdb, NicheNet v2, OmniPath ligrecextra, Ramilowski 2015, connectomeDB2020, iTALK; Innate immune: TLR; secreted ligand; literature supported; PMID 20802527
- TLR2 (Toll-like receptor 2): listed by CellTalkDB, ConnectomeDB2025, ICELLNET v2, LIANA consensus, LRdb, NicheNet v2, OmniPath ligrecextra, Ramilowski 2015, connectomeDB2020, iTALK; Innate immune: TLR; secreted ligand; literature supported; PMID 20802527
- TLR6 (Toll-like receptor 6): listed by Cellinker (via LIANA), ConnectomeDB2025, ICELLNET v2, LIANA consensus, LRdb, NicheNet v2, OmniPath ligrecextra, Ramilowski 2015, connectomeDB2020, iTALK; Innate immune: TLR; secreted ligand; literature supported; PMID 20802527
- CXCR4 (C-X-C chemokine receptor type 4): listed by CellTalkDB, ConnectomeDB2025, LIANA consensus, LRdb, NicheNet v2, OmniPath ligrecextra, Ramilowski 2015, connectomeDB2020, iTALK; secreted ligand; literature supported; stimulation; PMID 20802527
- CXCR4+TLR2: listed by Cellinker (via LIANA), ICELLNET v2; Innate immune: TLR; PMID 20802527

Ligand: ZG16B
Protein name: Pancreatic adenocarcinoma up-regulated factor